EC 4.2.3.157: (+)-isoafricanol synthase

Class: Lyases (EC 4.-.-.-) > Carbon-oxygen lyases (EC 4.2.-.-) > Acting on phosphates (EC 4.2.3.-)
Reaction catalysed:
- (2E,6E)-farnesyl diphosphate + H2O = (+)-isoafricanol + diphosphate
Rhea reactions: (2E,6E)-farnesyl diphosphate + H2O = (+)-isoafricanol + diphosphate (RHEA:53616)
Comments:
- (+)-Isoafricanol is a sesquiterpene alcohol.
- Its synthesis has been shown to occur in the bacteria Streptomyces violaceusniger and S.malaysiensis.
Cofactors recorded on its proteins: Mg(2+) (3)
Pathways recorded on its proteins:
- Sesquiterpene biosynthesis (1)

Swiss-Prot proteins (3 in 3 organisms):
- Streptomyces malaysiensis: DNK48_39945 (A0A291SJC7)
- Streptomyces violaceusniger (strain Tu 4113): Strvi_5748 (G2P5T1)
- Trichoderma atroviride (Hypocrea atroviridis): tatc6 (A0A5S9I252)
